MYB-CREBBP
Signalling relations curated in SPIKE. Organism: Homo sapiens.
In volved in transcription regulation (protion of transcription)Seminars in Immunology 20 (2008) 247-256

- Complex with members: MYB, CREBBP